Type: protein
Organism: Homo sapiens

Targets:
[this protein] is a component of CyclinK/[this protein] (complex). PMID 22012619
[this protein] up-regulates the activity of PAK2 by phosphorylation at Thr169, Thr134. PMID 32483448
[this protein] up-regulates POLR2A by phosphorylation at Ser1861, Ser1941, Ser1889, Ser1882, Ser1917, Ser1910, Ser1948, Ser1868, Ser1931, Ser1896, Ser1924, Ser1875. PMID 22012619
[this protein] up-regulates the activity of POLR2A by phosphorylation at Ser1878. PMID 22012619

Regulator: CDK12
Identifier: Q9NYV4
Protein name: Cyclin-dependent kinase 12